illudin S
Homo sapiens, Comparative Toxicogenomics Database, MeSH C008105

Illudin S results in decreased activity of protein:
- GSR (PMID 19668867)

Interactions in context:
- ERCC6 mutant form results in increased susceptibility to illudin S (PMID 28076683)
